2,4-dinitrophenol hydride sigma-complex (cpd34624) in ModelSEED biochemistry

formula C6H5N2O5, charge -1, mass 184.108; SMILES O=C1CC=C([N+](=O)[O-])CC1=[N+]([O-])[O-]; InChIKey IIVFOOUJWHKXKS-UHFFFAOYSA-N

Synonyms: 2,4-dinitrophenol hydride-Meisenheimer complex; O-[5-(oxidonitroso)-4-oxocyclohex-2-en-1-ylidenenitroso]oxidanidolate

MetaCyc CPD-17565

Formed in:
- H+ + 2,4,6-trinitrophenol dihydride-Meisenheimer complex, aci-nitro form <=> Nitrite + 2,4-dinitrophenol hydride sigma-complex (rxn44291)
- NADPH + H+ + 2,4-Dinitrophenol <=> NADP + 2,4-dinitrophenol hydride sigma-complex (rxn48017)
Consumed in:
- Reduced-Factor-F420 + 2,4-dinitrophenol hydride sigma-complex <=> H+ + Oxidized-Factor-F420 + 2,4-dinitrocyclohexan-1-one (rxn44605)